Drug: Clindamycin phosphate and benzoyl peroxide
KEGG drug D10602
Also called: Duac (TN); Onexton (TN)

[Properties]
Component: (Clindamycin phosphate hydrate | Clindamycin phosphate), Benzoyl peroxide

[Efficacy]
Anti-acne

[Diseases]
Acne vulgaris

[Products]
CLINDAMYCIN AND BENZOYL PEROXIDE (Bryant Ranch Prepack), CLINDAMYCIN AND BENZOYL PEROXIDE (Encube Ethicals), CLINDAMYCIN AND BENZOYL PEROXIDE (Glenmark Pharmaceuticals), CLINDAMYCIN AND BENZOYL PEROXIDE (NorthStar RxLLC), CLINDAMYCIN AND BENZOYL PEROXIDE (Padagis Israel Pharmaceuticals), CLINDAMYCIN AND BENZOYL PEROXIDE (Padagis Israel Pharmaceuticals), CLINDAMYCIN AND BENZOYL PEROXIDE (Padagis Israel Pharmaceuticals), CLINDAMYCIN AND BENZOYL PEROXIDE (Padagis Israel Pharmaceuticals), CLINDAMYCIN PHOSPHATE AND BENZOYL PEROXIDE (Actavis Pharma), CLINDAMYCIN PHOSPHATE AND BENZOYL PEROXIDE (Bryant Ranch Prepack), CLINDAMYCIN PHOSPHATE AND BENZOYL PEROXIDE (Bryant Ranch Prepack), CLINDAMYCIN PHOSPHATE AND BENZOYL PEROXIDE (Bryant Ranch Prepack), CLINDAMYCIN PHOSPHATE AND BENZOYL PEROXIDE (Bryant Ranch Prepack), CLINDAMYCIN PHOSPHATE AND BENZOYL PEROXIDE (Bryant Ranch Prepack), CLINDAMYCIN PHOSPHATE AND BENZOYL PEROXIDE (Encube Ethicals), CLINDAMYCIN PHOSPHATE AND BENZOYL PEROXIDE (Encube Ethicals), CLINDAMYCIN PHOSPHATE AND BENZOYL PEROXIDE (Mayne Pharma), CLINDAMYCIN PHOSPHATE AND BENZOYL PEROXIDE (Mylan Pharmaceuticals), CLINDAMYCIN PHOSPHATE AND BENZOYL PEROXIDE (Mylan Pharmaceuticals), CLINDAMYCIN PHOSPHATE AND BENZOYL PEROXIDE (Northstar Rx LLC), CLINDAMYCIN PHOSPHATE AND BENZOYL PEROXIDE (Oceanside Pharmaceuticals), CLINDAMYCIN PHOSPHATE AND BENZOYL PEROXIDE (Oceanside Pharmaceuticals), CLINDAMYCIN PHOSPHATE AND BENZOYL PEROXIDE (Padagis Israel Pharmaceuticals), CLINDAMYCIN PHOSPHATE AND BENZOYL PEROXIDE (Padagis Israel Pharmaceuticals), CLINDAMYCIN PHOSPHATE AND BENZOYL PEROXIDE (Padagis Israel Pharmaceuticals), CLINDAMYCIN PHOSPHATE AND BENZOYL PEROXIDE (Sun Pharmaceutical Industries), CLINDAMYCIN PHOSPHATE AND BENZOYL PEROXIDE (Sun Pharmaceutical Industries), CLINDAMYCIN PHOSPHATE AND BENZOYL PEROXIDE (Sun Pharmaceutical Industries), CLINDAMYCIN PHOSPHATE AND BENZOYL PEROXIDE (Sun Pharmaceutical Industries), CLINDAMYCIN PHOSPHATE AND BENZOYL PEROXIDE (Sun Pharmaceutical Industries), CLINDAMYCIN PHOSPHATE AND BENZOYL PEROXIDE (Sun Pharmaceutical Industries), CLINDAMYCIN PHOSPHATE AND BENZOYL PEROXIDE (Sun Pharmaceutical Industries), CLINDAMYCIN PHOSPHATE AND BENZOYL PEROXIDE (Zydus Lifesciences Limited), CLINDAMYCIN PHOSPHATE AND BENZOYL PEROXIDE (Zydus Pharmaceuticals USA), NEUAC (Medimetriks Pharmaceuticals)

[Classification]
Anatomical Therapeutic Chemical (ATC) classification > D DERMATOLOGICALS > D10 ANTI-ACNE PREPARATIONS > D10A ANTI-ACNE PREPARATIONS FOR TOPICAL USE > D10AE Peroxides > D10AE51 Benzoyl peroxide, combinations
Anatomical Therapeutic Chemical (ATC) classification > D DERMATOLOGICALS > D10 ANTI-ACNE PREPARATIONS > D10A ANTI-ACNE PREPARATIONS FOR TOPICAL USE > D10AF Antiinfectives for treatment of acne > D10AF51 Clindamycin, combinations
USP drug classification > Dermatological Agents > Acne and Rosacea Agents > Acne and Rosacea Agents, Combinations > Benzoyl Peroxide/ Clindamycin Phosphate
Therapeutic category of drugs in Japan > 2  Agents affecting individual organs > 26  Epidermides > 269  Miscellaneous > 2699  Others

[Comment]
Therapeutic category: 2699
ATC code: D10AE51 D10AF51
Product: D10602<JP/US>

[Cross-references]
CAS: 151864-03-8
PubChem: 254741564
